A KEGG ortholog group

Reactions catalysed
- Phosphatidylethanolamine + H2O <=> 1,2-Diacyl-sn-glycerol + Ethanolamine phosphate (R02052)
- N-Acylsphingosine + Phosphatidylcholine <=> Sphingomyelin + 1,2-Diacyl-sn-glycerol (R08969)
- Phosphatidylethanolamine + N-Acylsphingosine <=> Ceramide phosphoethanolamine + 1,2-Diacyl-sn-glycerol (R13541)

Pathways
- Glycerophospholipid metabolism (map00564)
- Sphingolipid metabolism (map00600)
- Metabolic pathways (map01100)
- Biosynthesis of secondary metabolites (map01110)
- Sphingolipid signaling pathway (map04071)

Diseases
- Calvarial doughnut lesions with bone fragility (H02395)

Functional classification
- Enzymes > 2. Transferases > 2.7  Transferring phosphorus-containing groups > 2.7.8  Transferases for other substituted phosphate groups > 2.7.8.27  sphingomyelin synthase
- Enzymes > 2. Transferases > 2.7  Transferring phosphorus-containing groups > 2.7.8  Transferases for other substituted phosphate groups > 2.7.8.48  ceramide phosphoethanolamine synthase
- Enzymes > 3. Hydrolases > 3.1  Acting on ester bonds > 3.1.4  Phosphoric-diester hydrolases > 3.1.4.62  phosphatidylethanolamine phospholipase C

The ortholog described above: sphingomyelin synthase / ceramide phosphoethanolamine synthase / phosphatidylethanolamine phospholipase C
KEGG ortholog K04714
Symbol: SGMS
EC: 2.7.8.27, 2.7.8.48, 3.1.4.62

Genes in model organisms
- Homo sapiens (human): SGMS2, SGMS1
- Mus musculus (house mouse): Sgms1, Sgms2
- Caenorhabditis elegans (nematode): sms-2, sms-1, sms-3
- Rattus norvegicus (rat): Sgms2, Sgms1
- Danio rerio (zebrafish): sgms1a, sgms2a, sgms1b

Cross-references
- GO: 0033188

References
- Yang Z et al. Identification of mouse sphingomyelin synthase 1 as a suppressor of Bax-mediated cell death in yeast. FEMS Yeast Res 6:751-62 (2006) doi:10.1111/j.1567-1364.2006.00052.x
- Huitema K et al. Identification of a family of animal sphingomyelin synthases. EMBO J 23:33-44 (2004) doi:10.1038/sj.emboj.7600034
